Target: alpha kinase 1
Class: enzyme
Family: Other alpha kinase family kinases
Genes: human ALPK1; mouse Alpk1; rat Alpk1

Ligands:
- DF-003 (inhibitor, inhibition, selective; pIC50 8.8; human; PMID 40925900)